# 5-Oxoavermectin ''2b'' aglycone + NADPH + H+ <=> Avermectin B2b aglycone + NADP+
KEGG reaction R06474

## Equation
5-Oxoavermectin ''2b'' aglycone + NADPH + H+ <=> Avermectin B2b aglycone + NADP+

## Compounds
NADPH (C00005, C21H30N7O17P3)
NADP+ (C00006, C21H29N7O17P3)
H+ (C00080, H)
5-Oxoavermectin ''2b'' aglycone (C11954, C33H46O9)
Avermectin B2b aglycone (C11955, C33H48O9)

## Substrate-product pairs
NADPH / NADP+ (RC00001)
5-Oxoavermectin ''2b'' aglycone / Avermectin B2b aglycone (RC01528)

## Pathways
Biosynthesis of 12-, 14- and 16-membered macrolides (map00522)

## Orthologs
C-5 ketoreductase (aveF, K14373)

## Comment
C-5 ketoreductase,AveF
